Organism: Homo sapiens
Source: CollecTRI2 (part 2 of 2)
Regulator class: transcription cofactor
Content: signed links from curated resources and from text mining of abstracts (ExTRI2); counts in brackets are statements of an increase or a decrease

Repressed targets, continued:
- CDK1: ExTRI2, TRRUST (3 up, 7 down); PMID 8270002, 9671466, 15317660, 10825186, 15564485, 16678773, 27236740, 8223441 and 6 more
- FOXO1: ExTRI2 (1 up, 1 down); PMID 23603247, 35761036, 26524723
- KCNA5: ExTRI2; PMID 36278684
- MMP3: ExTRI2; PMID 16802342
- PTPN1: ExTRI2 (1 up, 2 down); PMID 24809452, 24675731, 22644489
- DDB2: ExTRI2 (0 up, 2 down); PMID 19376752, 17173070
- LPL: ExTRI2; PMID 25626122
- BRF1: ExTRI2; PMID 18420946
- HPGD: ExTRI2 (2 up, 1 down); PMID 23506845, 37867629
- ZFPM2: ExTRI2; PMID 31012180, 29262331
- SOX4: ExTRI2; PMID 10517668
- SOX2 (SRY-box transcription factor 2): ExTRI2 (1 up, 6 down); PMID 25576924, 30934773, 31587305, 35412101, 34593608, 31919137, 25467916
- TERT (telomerase reverse transcriptase): ExTRI2 (0 up, 2 down); PMID 18818403, 29633022
- TAT: ExTRI2; PMID 8490568
- E2F2: ExTRI2, TRRUST (0 up, 5 down); PMID 9671466, 19509021, 11980867, 27795297
- ZEB1: ExTRI2 (3 up, 3 down); PMID 23443660, 24371144, 25880398, 27645778, 29229770
- ORAI3: ExTRI2; PMID 22827285
- CCNA1: ExTRI2 (1 up, 1 down); PMID 30191630, 24010301
- CTNNB1: ExTRI2 (0 up, 4 down); PMID 24009496, 31423730, 18794899, 25745996, 21239885
- CASP8: ExTRI2; PMID 27829271
- GATA3: ExTRI2; PMID 25832478
- BAX: ExTRI2 (4 up, 4 down); PMID 31745296, 34369901, 23618872, 34058674, 31629029, 33545198, 37168997
- CPT1B: ExTRI2 (0 up, 2 down); PMID 26241807, 26727985
- SMURF2: ExTRI2; PMID 24485087
- ILK: ExTRI2; PMID 24911651
- TYRP1 (tyrosinase related protein 1): ExTRI2 (1 up, 1 down); PMID 7824265
- CDKN2D: ExTRI2 (0 up, 3 down); PMID 18282651, 24014029, 21990374
- KITLG: ExTRI2; PMID 18599617
- MCM4: ExTRI2; PMID 32454116
- SKP2: ExTRI2 (2 up, 11 down); PMID 26966181, 32265224, 20424123, 19966802, 28972075, 29915391, 17276331, 25739982 and 2 more
- PPARG: ExTRI2, TRRUST (5 up, 8 down); PMID 20971808, 20686481, 32821266, 19417128, 37049846, 25626122, 26727985, 12479814 and 2 more
- KRT4: ExTRI2; PMID 10850422
- MYOG: ExTRI2 (2 up, 2 down); PMID 15364961, 9511723, 18294630, 8896600
- PPARGC1A (PPARG coactivator 1 alpha): ExTRI2 (0 up, 4 down); PMID 16271529, 26727985
- NOS2: ExTRI2 (2 up, 3 down); PMID 21300075, 32146298, 23835558, 28944992
- ESR1: ExTRI2 (2 up, 5 down); PMID 19147702, 33738999, 23900261, 8788178, 10732327, 17699777
- GPT (glutamic--pyruvic transaminase): ExTRI2; PMID 21300075
- BIRC5: ExTRI2, TRRUST (1 up, 3 down); PMID 18504435, 17916908, 12239157
- PYCARD: ExTRI2; PMID 35836757
- GATA1: ExTRI2, NTNU Curated (0 up, 2 down); PMID 14559995, 31012180
- BDNF: ExTRI2 (3 up, 2 down); PMID 29130652, 31308626, 29524300, 31572200, 35600767
- IFNB1: ExTRI2 (0 up, 4 down); PMID 27267461
- YAP1: ExTRI2 (3 up, 7 down); PMID 36343919, 36720791, 35615117, 37739954, 29088741, 35456040, 27571409
- IL23A: ExTRI2; PMID 18067942
- XRCC4: ExTRI2; PMID 29415984
- SOCS3: ExTRI2; PMID 24675731
- MMP13: ExTRI2 (1 up, 2 down); PMID 30035080, 23835558
- AK6: ExTRI2; PMID 12963997
- CDT1: ExTRI2 (1 up, 1 down); PMID 14990995
- MAPK14: ExTRI2 (1 up, 5 down); PMID 27313674, 27620662, 14730602, 18981572
- HOXB5: ExTRI2 (0 up, 2 down); PMID 34440097
- MYC: ExTRI2, TRRUST (5 up, 37 down); PMID 10200487, 9671466, 7680889, 8845642, 2140528, 2070684, 18599617, 1946442 and 26 more
- VCAM1: ExTRI2 (3 up, 5 down); PMID 18981572, 7538423, 27620662, 28824425
- TOPBP1: ExTRI2; PMID 15195143
- CDC7: ExTRI2; PMID 28448802
- FGFR1: ExTRI2, TRRUST (2 up, 2 down); PMID 19303924, 12543798
- SLC1A5: ExTRI2; PMID 23353822
- HMGB1: ExTRI2 (0 up, 2 down); PMID 31313594, 30214520, 18031610
- DNMT3A: ExTRI2, TRRUST (1 up, 1 down); PMID 22733537, 34728570
- SOX9: ExTRI2; PMID 32521267
- UBTF: ExTRI2; PMID 9234680
- HNMT: ExTRI2; PMID 37883365
- STC1: ExTRI2 (0 up, 2 down); PMID 21465530, 19706513
- E2F1: ExTRI2, TRRUST (20 up, 31 down); PMID 12460790, 1534305, 21602887, 9326598, 9400991, 9671466, 11939591, 8575214 and 74 more
- RHOA: ExTRI2; PMID 16369533
- PAK1: ExTRI2 (0 up, 2 down); PMID 21085651
- MCM7: ExTRI2; PMID 17018593
- ACSL4: ExTRI2 (0 up, 4 down); PMID 36928314, 37183818
- DBF4: ExTRI2; PMID 28448802
- CENPA: ExTRI2; PMID 20003272
- TBP: ExTRI2; PMID 18420946
- ATOH1: ExTRI2; PMID 16258171
- CXCL8: ExTRI2 (0 up, 3 down); PMID 21159359, 29805567, 28576827
- INA (internexin neuronal intermediate filament protein alpha): ExTRI2 (1 up, 1 down); PMID 31892729
- FSHR: ExTRI2; PMID 18599617
- GATA4: ExTRI2; PMID 30744497
- MMP1: ExTRI2 (0 up, 7 down); PMID 14730602
- ERN2: ExTRI2; PMID 34034046
- SAT1: ExTRI2; PMID 21809081
- BCKDHA: ExTRI2; PMID 16397056
- EGFR: ExTRI2; PMID 28403784, 7756178
- IL1B: ExTRI2 (1 up, 10 down); PMID 37049846, 31059756, 24675731, 35836757, 37662486, 28824425, 34997706, 33486837 and 2 more
- CASP7 (caspase 7): ExTRI2 (1 up, 1 down); PMID 29654756, 12411392
- VWF: ExTRI2; PMID 20801605
- CCNA2: ExTRI2 (11 up, 15 down); PMID 31745296, 26676380, 18060053, 22955272, 14710850, 10086336, 27236740, 16886596 and 19 more
- CDC25A: ExTRI2 (0 up, 7 down); PMID 10982822, 11781823, 11238948, 19633359, 11752153, 10573136, 10573135, 23255470
- FGF2: ExTRI2 (1 up, 1 down); PMID 19564414, 29956066
- TOP2A: ExTRI2 (0 up, 4 down); PMID 19223331, 11156401, 16990717
- CKM: ExTRI2 (1 up, 1 down); PMID 12861012, 8957005
- NEUROG3: ExTRI2; PMID 23946427
- RANBP1: ExTRI2; PMID 8845298
- CDX2: ExTRI2; PMID 16258171
- POTEF: ExTRI2; PMID 9252373
- MIR184: ExTRI2; PMID 27470638
- IRS1: ExTRI2 (1 up, 1 down); PMID 37049846, 19147702, 19706513
- MIR222: ExTRI2 (0 up, 3 down); PMID 33900120
- NLRP3: ExTRI2 (0 up, 3 down); PMID 35634375, 35836757, 27746687
- PA2G4: ExTRI2; PMID 21085677
- PPARA: ExTRI2; PMID 19417128
- EPHB1: ExTRI2 (1 up, 1 down); PMID 27313674
- INS: ExTRI2; PMID 26300710, 21099295
- CD274: ExTRI2 (0 up, 4 down); PMID 37230983, 30885341, 34830179, 34565707
- DHFR: ExTRI2, TRRUST (2 up, 8 down); PMID 9671466, 8852336, 7777526, 14679136, 10951565, 11416152, 8223441
- FOXA2: ExTRI2; PMID 9512550
- SELL (selectin L): ExTRI2; PMID 12941184
- WNT7B: ExTRI2; PMID 24334458
- IL6: ExTRI2 (0 up, 19 down); PMID 14730602, 9671466, 9156653, 28099924, 25185427, 24675731, 31059756, 33981156 and 9 more
- PRDM16: ExTRI2 (0 up, 2 down); PMID 26727985
- POLI: ExTRI2 (0 up, 2 down); PMID 11486020
- CLDN5: ExTRI2; PMID 33486837
- PPP2R1A: ExTRI2; PMID 23219964
- BMP7: ExTRI2; PMID 26727985
- CCNB1: ExTRI2; PMID 10825186
- SERPINE1: ExTRI2 (4 up, 6 down); PMID 15569940, 17230448, 10688648, 11559366, 32377712, 22030897, 18282651
- CASP3 (caspase 3): ExTRI2 (1 up, 12 down); PMID 24363767, 22493456, 29501622, 27829271, 30214520, 12411392, 34369901, 31629029 and 3 more
- RBL2: ExTRI2 (2 up, 3 down); PMID 18599617, 10951581, 24045973, 19864318, 17765889, 18211953, 7784052, 11331952 and 8 more
- ATM: ExTRI2; PMID 23754744
- MYCN: ExTRI2 (0 up, 8 down); PMID 7555731, 16931907, 2426601, 34099734, 16707443, 17235288, 35729105
- HELLS: ExTRI2 (0 up, 4 down); PMID 30220967, 32071286, 35565295
- IGF1: ExTRI2, TRRUST (1 up, 2 down); PMID 18281476, 19499404, 31012180, 11306495
- SLC2A1: ExTRI2 (2 up, 3 down); PMID 36343919, 25850283
- CAV1: ExTRI2 (0 up, 2 down); PMID 24356882, 22030897, 29330306
- IGKV1-27: ExTRI2 (1 up, 1 down); PMID 15297189
- NFKBIA: ExTRI2 (0 up, 2 down); PMID 18981572, 24675731
- HBP1: ExTRI2, TRRUST (0 up, 3 down); PMID 16966377, 9671483, 11486012, 9030690
- TLR4: ExTRI2 (0 up, 2 down); PMID 24758759
- UCP2: ExTRI2; PMID 34899310
- SNCA: ExTRI2 (1 up, 1 down); PMID 30958793, 29241654
- AGRP: ExTRI2; PMID 23403926
- THOC1: ExTRI2; PMID 17699767, 27001308
- FOS: ExTRI2, TRRUST (5 up, 12 down); PMID 1909121, 7680889, 9671466, 18599617, 2117257, 20682695, 8539257, 7732011 and 11 more
- MAPK3: ExTRI2; PMID 18981572
- NCAM1: ExTRI2; PMID 35367201
- MYH10: ExTRI2; PMID 22546228
- CDKN2A: ExTRI2 (12 up, 37 down); PMID 7954450, 19256750, 11792751, 9467937, 10205665, 17210787, 16401683, 15564485 and 45 more
- PIERCE1: ExTRI2 (0 up, 3 down); PMID 21159655, 18182857, 32745107
- TGFB1: ExTRI2 (1 up, 2 down); PMID 18282651, 9205103, 8475068, 1419910, 7732011, 31247272
- STMN1: ExTRI2; PMID 33037191
- RBL1: ExTRI2, TRRUST (3 up, 12 down); PMID 9671466, 7791762, 18719374, 35565295, 10068462, 16672052, 32454116, 16449633 and 8 more
- COL11A2: ExTRI2; PMID 23835558

Targets with no sign in the literature, given a positive sign by the database's default rules (108):
- ABCB5 (ATP binding cassette subfamily B member 5): ExTRI2; PMID 34571550
- ADGRL4 (adhesion G protein-coupled receptor L4): ExTRI2; PMID 33430814
- AFP (alpha fetoprotein): ExTRI2; PMID 9813181
- AHR (aryl hydrocarbon receptor): ExTRI2; PMID 27829271, 18282651
- AMACR (alpha-methylacyl-CoA racemase): ExTRI2; PMID 15231528
- APAF1 (apoptotic peptidase activating factor 1): ExTRI2; PMID 11389439
- AREG (amphiregulin): ExTRI2; PMID 15866122
- ATAD2 (ATPase family AAA domain containing 2): ExTRI2; PMID 19843847
- ATF2 (activating transcription factor 2): TRRUST; PMID 7702750
- ATXN10 (ataxin 10): ExTRI2; PMID 21740549
- BBC3 (BCL2 binding component 3): ExTRI2; PMID 22914294
- BGLAP (bone gamma-carboxyglutamate protein): ExTRI2; PMID 17439944, 23341573
- BIRC3 (baculoviral IAP repeat containing 3): ExTRI2; PMID 21518957, 21760855
- BMI1 (BMI1 proto-oncogene, polycomb ring finger): ExTRI2; PMID 24371144
- BRIP1 (BRCA1 interacting DNA helicase 1): ExTRI2; PMID 18345034
- BUB1B (BUB1 mitotic checkpoint serine/threonine kinase B): ExTRI2; PMID 35972731
- CD40LG (CD40 ligand): ExTRI2; PMID 12202395
- COMT (catechol-O-methyltransferase): ExTRI2; PMID 17689241
- CRH (corticotropin releasing hormone): ExTRI2; PMID 15112058
- DBT (dihydrolipoamide branched chain transacylase E2): ExTRI2; PMID 24838394
- DGKZ (diacylglycerol kinase zeta): ExTRI2; PMID 17239975, 16286473
- DLX1 (distal-less homeobox 1): ExTRI2; PMID 22699903
- DLX2 (distal-less homeobox 2): ExTRI2; PMID 22699903
- E2F4 (E2F transcription factor 4): ExTRI2; PMID 24009496, 9497341
- E2F5 (E2F transcription factor 5): ExTRI2; PMID 9497341
- ECT2 (epithelial cell transforming 2): ExTRI2; PMID 16862181
- ELOVL6 (ELOVL fatty acid elongase 6): ExTRI2; PMID 28650445
- EP300 (EP300 lysine acetyltransferase): ExTRI2; PMID 16478798
- EZR (ezrin): ExTRI2; PMID 14504464
- F11R (F11 receptor): ExTRI2; PMID 33486837
- FLT1 (fms related receptor tyrosine kinase 1): ExTRI2; PMID 10027415
- FOXO6 (forkhead box O6): ExTRI2; PMID 23754744
- GNRH1 (gonadotropin releasing hormone 1): ExTRI2; PMID 15562029
- GNRHR (gonadotropin releasing hormone receptor): ExTRI2; PMID 11731610
- GSTP1 (glutathione S-transferase pi 1): ExTRI2; PMID 15231528
- H2AX (H2A.X variant histone): ExTRI2; PMID 25252808
- HDAC9 (histone deacetylase 9): ExTRI2; PMID 31500558, 25762644
- HES1 (hes family bHLH transcription factor 1): ExTRI2; PMID 24009496
- HMMR (hyaluronan mediated motility receptor): ExTRI2; PMID 27923835
- HPN (hepsin): ExTRI2; PMID 15231528
- ID1 (inhibitor of DNA binding 1): ExTRI2; PMID 19633359
- ID2 (inhibitor of DNA binding 2): ExTRI2; PMID 15831462, 16936754
- IGF2 (insulin like growth factor 2): ExTRI2; PMID 1588949
- IGFBP2 (insulin like growth factor binding protein 2): ExTRI2; PMID 10355748
- IGFBP3 (insulin like growth factor binding protein 3): ExTRI2; PMID 16211216
- IGFBP7 (insulin like growth factor binding protein 7): ExTRI2; PMID 18701096
- IHH (Indian hedgehog signaling molecule): ExTRI2; PMID 17257418
- INPP5D (inositol polyphosphate-5-phosphatase D): ExTRI2; PMID 28729651
- ITGA6 (integrin subunit alpha 6): ExTRI2; PMID 24009496
- ITM2B (integral membrane protein 2B): ExTRI2; PMID 17702869
- JAK3 (Janus kinase 3): ExTRI2; PMID 29588471
- JUNB (JunB proto-oncogene, AP-1 transcription factor subunit): ExTRI2; PMID 9030605
- KCNJ11 (potassium inwardly rectifying channel subfamily J member 11): ExTRI2; PMID 19597485
- KLK3 (kallikrein related peptidase 3): ExTRI2; PMID 31319068
- LAYN (layilin): ExTRI2; PMID 21740549
- LEP (leptin): ExTRI2; PMID 19633359
- MAD1L1 (mitotic arrest deficient 1 like 1): ExTRI2; PMID 23093575
- MAP3K5 (mitogen-activated protein kinase kinase kinase 5): ExTRI2, TRRUST; PMID 19610065, 21187402
- MCM3 (minichromosome maintenance complex component 3): ExTRI2; PMID 18824542
- MMP14 (matrix metallopeptidase 14): ExTRI2; PMID 22086850
- MMP15 (matrix metallopeptidase 15): ExTRI2; PMID 22086850
- MNDA (myeloid cell nuclear differentiation antigen): ExTRI2; PMID 11943193, 11687962
- NANOG (Nanog homeobox): ExTRI2; PMID 25724006
- NAP1L1 (nucleosome assembly protein 1 like 1): ExTRI2; PMID 16478798
- NCKAP1 (NCK associated protein 1): ExTRI2; PMID 31068575
- NEUROD1 (neuronal differentiation 1): ExTRI2; PMID 15701640
- NFKB1 (nuclear factor kappa B subunit 1): ExTRI2; PMID 24009496
- NLK (nemo like kinase): ExTRI2; PMID 27577116
- NMNAT1 (nicotinamide nucleotide adenylyltransferase 1): ExTRI2; PMID 31590397
- NOG (noggin): ExTRI2; PMID 23754744
- NOL7 (nucleolar protein 7): ExTRI2; PMID 23308053
- NOLC1 (nucleolar and coiled-body phosphoprotein 1): ExTRI2; PMID 16672052, 8622859
- NOTCH1 (notch receptor 1): ExTRI2; PMID 24009496
- NPPA (natriuretic peptide A): ExTRI2; PMID 17640476
- NPY2R (neuropeptide Y receptor Y2): ExTRI2; PMID 23733675
- OAS1 (2'-5'-oligoadenylate synthetase 1): ExTRI2; PMID 26643049
- PAX6 (paired box 6): ExTRI2; PMID 34428276
- PCYT1A (phosphate cytidylyltransferase 1A, choline): ExTRI2; PMID 17384411
- PGR (progesterone receptor): ExTRI2; PMID 19952285
- PHACTR4 (phosphatase and actin regulator 4): ExTRI2; PMID 26619149
- PLA2G1B (phospholipase A2 group IB): ExTRI2; PMID 7756178
- POU2F1 (POU class 2 homeobox 1): ExTRI2; PMID 16936754
- PRMT5 (protein arginine methyltransferase 5): ExTRI2; PMID 37502925
- PROM1 (prominin 1): ExTRI2; PMID 34571550
- PYY (peptide YY): ExTRI2; PMID 23733675
- RBBP8 (RB binding protein 8, endonuclease): ExTRI2; PMID 16581787
- RCBTB2 (RCC1 and BTB domain containing protein 2): ExTRI2; PMID 17702869
- RECQL4 (RecQ like helicase 4): ExTRI2; PMID 21045146
- RGS16 (regulator of G protein signaling 16): ExTRI2; PMID 25568667
- RNF40 (ring finger protein 40): ExTRI2; PMID 10944455
- SERPINB2 (serpin family B member 2): ExTRI2; PMID 16397580
- SIN3A (SIN3 transcription regulator family member A): ExTRI2; PMID 24009496
- SLC5A5 (solute carrier family 5 member 5): ExTRI2; PMID 16007137
- SP1 (Sp1 transcription factor): TRRUST; PMID 7702750
- SPHK1 (sphingosine kinase 1): ExTRI2; PMID 30148701, 34571550
- SPHK2 (sphingosine kinase 2): ExTRI2; PMID 34571550
- ST13 (ST13 Hsp70 interacting protein): ExTRI2; PMID 23077639
- TEK (TEK receptor tyrosine kinase): ExTRI2; PMID 10027415
- TGFA (transforming growth factor alpha): ExTRI2; PMID 17173941
- TGFBI (transforming growth factor beta induced): ExTRI2, TRRUST; PMID 7680889
- TIE1 (tyrosine kinase with immunoglobulin like and EGF like domains 1): ExTRI2; PMID 10027415
- TMEM9B (TMEM9 domain family member B): ExTRI2; PMID 21740549
- TP53BP1 (tumor protein p53 binding protein 1): ExTRI2; PMID 26475095
- TP53BP2 (tumor protein p53 binding protein 2): ExTRI2, TRRUST; PMID 19610065
- TXNIP (thioredoxin interacting protein): ExTRI2; PMID 27746687
- UHRF1 (ubiquitin like with PHD and ring finger domains 1): ExTRI2; PMID 36068209, 16007129
- UPK2 (uroplakin 2): ExTRI2; PMID 11360181
- WRN (WRN RecQ like helicase): ExTRI2, TRRUST; PMID 11896071, 9774636

Regulator: RB1 (RB transcriptional corepressor 1)
